DNMT1-G9a complex

Organism: Homo sapiens

Subunits
DNA (cytosine-5)-methyltransferase 1 (DNMT1, UniProt P26358), EC 2.1.1.37. Methylates CpG residues. Preferentially methylates hemimethylated DNA. Associates with DNA replication sites in S phase maintaining the methylation pattern in the newly synthesized strand, that is essential for epigenetic inheritance. Associates with chromatin during G2 and M phases to maintain DNA methylation independently of replication. It is responsible for maintaining methylation patterns established in development. DNA methylation is coordinated with methylation of histones. Mediates transcriptional repression by direct binding to HDAC2. In association with DNMT3B and via the recruitment of CTCFL/BORIS, involved in activation of BAG1 gene expression by modulating dimethylation of promoter histone H3 at H3K4 and H3K9.
Histone-lysine N-methyltransferase EHMT2 (EHMT2, UniProt Q96KQ7), EC 2.1.1.-; 2.1.1.43. Histone methyltransferase that specifically mono- and dimethylates 'Lys-9' of histone H3 (H3K9me1 and H3K9me2, respectively) in euchromatin. H3K9me represents a specific tag for epigenetic transcriptional repression by recruiting HP1 proteins to methylated histones. Also mediates monomethylation of 'Lys-56' of histone H3 (H3K56me1) in G1 phase, leading to promote interaction between histone H3 and PCNA and regulating DNA replication. Also weakly methylates 'Lys-27' of histone H3 (H3K27me). Also required for DNA methylation, the histone methyltransferase activity is not required for DNA methylation, suggesting that these 2 activities function independently. Probably targeted to histone H3 by different DNA-binding proteins like E2F6, MGA, MAX and/or DP1. May also methylate histone H1. In addition to the histone methyltransferase activity, also methylates non-histone proteins: mediates dimethylation of 'Lys-373' of p53/TP53. Also methylates CDYL, WIZ, ACIN1, DNMT1, HDAC1, ERCC6, KLF12 and itself.